Organism: Lactobacillus helveticus (strain DPC 4571)

Sub-pathway: CTP from cytidine
Step 1 of 3: Uridine kinase, gene udk (lhv_0596), UniProt A8YU29, EC 2.7.1.48
  uridine + ATP = UMP + ADP + H(+) [RHEA:16825]
  cytidine + ATP = CMP + ADP + H(+) [RHEA:24674]
  Location: Cytoplasm
  Evidence for the pathway: by sequence model

Pathway: CTP biosynthesis via salvage pathway (pyrimidine metabolism) in Lactobacillus helveticus (strain DPC 4571).
